# APP-TIMM23 complex

Organism: Homo sapiens

## Subunits
Amyloid beta A4 protein (APP, UniProt P05067). N-APP binds TNFRSF21 triggering caspase activation and degeneration of both neuronal cell bodies (via caspase-3) and axons (via caspase-6)
Mitochondrial import inner membrane translocase subunit Tim23 (TIMM23, UniProt O14925). Essential component of the TIM23 complex, a complex that mediates the translocation of transit peptide-containing proteins across the mitochondrial inner membrane.